BMX
Organism: Homo sapiens
Modification: phosphorylation
Protein name: Cytoplasmic tyrosine-protein kinase BMX

Substrates and sites (the sources may list a subunit or partner of the modifying enzyme):
1. BAK1: Tyr108 [PhosphoSite, REACH, Sparser; PMID 25649765, 26909357]
2. BCAR1: Tyr12 [PhosphoSite, SIGNOR; PMID 21937722]
3. F2R: Tyr381 [SIGNOR, Sparser; PMID 31910739]; Tyr383 [SIGNOR, Sparser; PMID 31910739]
4. FGFR1: Tyr653 [PhosphoSite]; Tyr654 [PhosphoSite]; Tyr684 [HPRD, PhosphoSite, phosphoELM]; Tyr685 [PhosphoSite, phosphoELM]
5. MET: Tyr1235 [PhosphoSite]; Tyr1253 [HPRD, PhosphoSite, phosphoELM]
6. PAK1: Tyr153 [PhosphoSite]
7. PIM1: Tyr309 [KEA; PMID 14981536]
8. PTK2: Tyr194 [PhosphoSite]; Tyr441 [PhosphoSite]; Tyr576 [PhosphoSite]; Tyr577 [PhosphoSite, REACH, SIGNOR, Sparser; PMID 23716717]; Tyr742 [PhosphoSite]; Tyr861 [PhosphoSite]; Tyr898 [PhosphoSite]; Tyr925 [PhosphoSite]; Tyr1007 [PhosphoSite]
9. RUFY1: Tyr389 [KEA, PhosphoSite, SIGNOR, phosphoELM; PMID 11877430]; Tyr400 [KEA, PhosphoSite, SIGNOR, phosphoELM; PMID 11877430]
10. TNK2: Tyr859 [PhosphoSite]; Tyr860 [PhosphoSite]